TDRKH: pathway-derived functional interactions
Reactome functional interaction network. Organism: Homo sapiens.

- TDRKH is acted on by [activation] FKBP6, HSP90AA1.
- TDRKH is acted on by [catalysis] HENMT1.
- TDRKH is functionally linked, without direction, to [same complex] MAEL, PIWIL1, PIWIL4, TDRD6, TDRD9.
- TDRKH is functionally linked, without direction, to [shared input] ASZ1, DDX4, MOV10L1, PIWIL2, TDRD1, TDRD12.